Insl3 (MGI:MGI:108427)
GO-CAM causal activity model. Organism: Mus musculus.

Annotated activities:
- Insl3 acts causally upstream of or within in utero embryonic development [mutant phenotype: PMID 10319319]
- Insl3 acts causally upstream of or within male gonad development [mutant phenotype: PMID 10319319]